Organism: Homo sapiens

Regulation collected from pathway and interaction resources:
FOXP3 (Forkhead box protein P3) regulates transcription of [this gene product] [HTRIdb; PMID 20554955]
Binding partners, no direction known: SF3A2 [IntAct, SPIKE; PMID 17332742]

Intercellular roles and location: intracellular

Target: PHF5A
Identifier: Q7RTV0
Protein name: PHD finger-like domain-containing protein 5A